Reaction: S-Adenosyl-L-methionine + Laudanosoline <-> S-Adenosyl-L-homocysteine + 6-O-Methyllaudanosoline (SABIO-RK)

Argemone platyceras: (RS)-norcoclaurine 6-O-methyltransferase (EC 2.1.1.128). Source: Partial Purification and Properties of S-Adenosylmethionine: (R), (S)-Norlaudanosoline-6-O-Methyltransferase from Argemone platyceras Cell Cultures (PMID 17405035).
  - S-Adenosyl-L-methionine + Laudanosoline => S-Adenosyl-L-homocysteine + 6-O-Methyllaudanosoline; tissue cell culture; pH 7.5, 35 °C; Km(Laudanosoline) 0.0003 M, concentration(S-Adenosyl-L-methionine) 0.0001 M